SUMO1: innate immunity interactions
Curated in InnateDB. Organism: Homo sapiens.

Complex of 3 interactors (other modification; SUMO1 as enzyme target, SAE1 as enzyme, UBA2 as enzyme). enzymatic study, fibroblast, kidney, PMID 10187858
Complex of 3 interactors (physical association; PTGS2 dna). chromatin immunoprecipitation assay, epithelial cell, carcinoma cell line, PMID 18820298
Complex of 4 interactors (other modification; SUMO1 as enzyme target, SAE1 as enzyme, UBA2 as enzyme, UBE2E3 as enzyme). enzymatic study, fibroblast, kidney, PMID 10187858
Complex of 5 interactors (other modification; SUMO1 as enzyme, SAE1 as enzyme, UBA2 as enzyme, UBE2E3 as enzyme, NFKBIA as enzyme target). sumoylation reaction, fibroblast, kidney, PMID 10187858
Complex of 5 interactors (sumoylation; SUMO1 as enzyme, STAT1 as enzyme target, SAE1 as enzyme, UBA2 as enzyme, UBE2I as enzyme). sumoylation reaction, PMID 12764129
Complex of 6 interactors (physical interaction; SUMO1 as enzyme, AR as enzyme target, SAE1 as enzyme, UBA2 as enzyme, UBE2I as enzyme, PIAS1 as enzyme). sumoylation reaction, PMID 12764129
Complex of 6 interactors (physical interaction; SUMO1 as enzyme, AR as enzyme target, SAE1 as enzyme, UBA2 as enzyme, UBE2I as enzyme, PIAS2 as enzyme). sumoylation reaction, PMID 12764129
Complex of 6 interactors (sumoylation; SUMO1 as enzyme, STAT1 as enzyme target, SAE1 as enzyme, UBA2 as enzyme, UBE2I as enzyme, PIAS2 as enzyme). sumoylation reaction, PMID 12764129
HSF1 interacts with SUMO1 (physical association). affinity chromatography technology, PMID 19597476; anti tag coimmunoprecipitation, lymphocyte, chronic myeloid leukemia cell line, PMID 12665592; affinity chromatography technology, PMID 18211895
PPARG interacts with SUMO1 (physical association; PPARG dna). chromatin immunoprecipitation assay, hepatocyte, hepatoma cell line, PMID 18619497
RANGAP1 interacts with SUMO1 (physical association). anti tag coimmunoprecipitation, PMID 17036045; anti bait coimmunoprecipitation, B cell, B-cell lymphoma cell, PMID 18093978; affinity chromatography technology, PMID 18706886; affinity chromatography technology, PMID 20797634; affinity chromatography technology, PMID 18093978; affinity chromatography technology, PMID 9658103; affinity chromatography technology, PMID 17000644; affinity chromatography technology, PMID 22751501; affinity chromatography technology, PMID 15161980; affinity chromatography technology, PMID 15576338; affinity chromatography technology, PMID 22194619; affinity chromatography technology, PMID 17060450; affinity chromatography technology, PMID 17036045; affinity chromatography technology, PMID 22578841; anti bait coimmunoprecipitation, PMID 23395904; affinity chromatography technology, PMID 24654937; affinity chromatography technology, PMID 24819975; affinity chromatography technology, PMID 24637324
SUMO1 interacts with CEBPB (physical association). coimmunoprecipitation, epithelial cell, carcinoma cell line, PMID 18820298; affinity chromatography technology, PMID 20194620; pull down, PMID 20802522
SUMO1 interacts with PTGS2 (physical association; PTGS2 dna). anti bait coimmunoprecipitation, epithelial cell, ovary adenocarcinoma cell line, PMID 21187340; affinity chromatography technology, PMID 21187340
SUMO1 interacts with PTGS2 (physical association; PTGS2 dna). chromatin immunoprecipitation assay, epithelial cell, carcinoma cell line, PMID 18820298; chromatin immunoprecipitation assay, epithelial cell, carcinoma cell line, PMID 16397300
SUMO1 physically interacts with IRAK1 (physical interaction). anti tag coimmunoprecipitation, monocyte, peripheral blood, PMID 16690127
SUMO1 physically interacts with Mx1 (physical interaction). two hybrid, PMID 11716541
TRAF6 interacts with SUMO1 (physical association). anti bait coimmunoprecipitation, B cell, B-cell lymphoma cell, PMID 18093978; affinity chromatography technology, PMID 18093978; affinity chromatography technology, PMID 23264041